Left side:
- acetate (outside): CHEBI:30089; formula C2H3O2, charge -1; SMILES CC(=O)[O-]
- H(+) [hydron] (outside): CHEBI:15378; formula H, charge 1; SMILES [H+]
Right side:
- acetate (inside): CHEBI:30089; formula C2H3O2, charge -1; SMILES CC(=O)[O-]
- H(+) [hydron] (inside): CHEBI:15378; formula H, charge 1; SMILES [H+]
Reaction SMILES (left to right): CC(=O)[O-].[H+]>>CC(=O)[O-].[H+]
Status: approved, transport across a membrane, chemically balanced.

Enzymes curated in Swiss-Prot (14 proteins, 12 organisms):
- Homo sapiens (Human): SLC16A1, Monocarboxylate transporter 1 (P53985; physiological direction left-to-right and right-to-left; experimental; PMID:12946269)
- Plasmodium falciparum (isolate 3D7): PF3D7_0316600, Formate-nitrite transporter (O77389; experimental; PMID:25669138)
- Bos taurus (Bovine): SLC16A1, Monocarboxylate transporter 1 (Q3MHW6; physiological direction left-to-right and right-to-left; by similarity)
- Cricetulus longicaudatus (Long-tailed dwarf hamster): SLC16A1, Monocarboxylate transporter 1 (Q03064; physiological direction left-to-right and right-to-left; by similarity)
- Entamoeba histolytica (strain ATCC 30459 / HM-1:IMSS / ABRM): EHI_198990, Formate-nitrite transporter (C4LWU5; by similarity)
- Meriones unguiculatus (Mongolian jird) (Gerbillus unguiculatus): SLC16A1, Monocarboxylate transporter 1 (O35439; physiological direction left-to-right and right-to-left; by similarity)
- Mus musculus (Mouse): Slc16a1, Monocarboxylate transporter 1 (P53986; physiological direction left-to-right and right-to-left; by similarity)
- Plasmodium knowlesi (strain H): PKNH_0825200, Formate-nitrite transporter (A0A679KXN5; by similarity)
- Plasmodium malariae: FNT, Formate-nitrite transporter (A0A1C3KYI2; by similarity)
- Plasmodium ovale: FNT, Formate-nitrite transporter (A0A1D3TGZ2; by similarity)
- Plasmodium vivax: PVC01_080028700, Formate-nitrite transporter (A0A1G4GWI6; by similarity)
- Toxoplasma gondii (strain ATCC 50611 / Me49): TGME49_209800, Formate-nitrite transporter 1 (A0A125YSC7; by similarity); TGME49_292110, Formate-nitrite transporter 2 (S8EXD2; by similarity); TGME49_229170, Formate-nitrite transporter 3 (S8GBB9; by similarity)

Literature: PMID:12946269, PMID:7677755, PMID:22851350, PMID:25669138

These participants make up RHEA:71803: acetate(out) + H(+)(out) = acetate(in) + H(+)(in)
Cross-references: EcoCyc TRANS-RXN0-571; MetaCyc TRANS-RXN0-571
